Pathway: riboflavin biosynthesis
Organism: Vibrio cholerae serotype O1 (strain M66-2)

Class: Cofactor biosynthesis

Sub-pathway: 2-hydroxy-3-oxobutyl phosphate from D-ribulose 5-phosphate
Step 1 of 1: 3,4-dihydroxy-2-butanone 4-phosphate synthase, gene ribB (VCM66_A1018), UniProt C3LWX2, EC 4.1.99.12
  D-ribulose 5-phosphate = (2S)-2-hydroxy-3-oxobutyl phosphate + formate + H(+) [RHEA:18457]
  Cofactors: Mg(2+), Mn(2+)
  Evidence for the pathway: by sequence model
